RHEA:84951: madecassic acid 28-O-beta-D-glucoside + UDP-alpha-D-glucose = madecassic acid 28-O-[beta-D-glucosyl-(1->6)-beta-D-glucoside] + UDP + H(+)

Participants:
- madecassic acid 28-O-beta-D-glucoside [2α,3β,6β,23α-tetrahydroxyurs-12-en-28-oic acid 28-O-β-D-glucoside]: CHEBI:234053; formula C36H58O11, charge 0; SMILES C[C@H]1[C@H](C)CC[C@]2(C(=O)O[C@@H]3O[C@H](CO)[C@@H](O)[C@H](O)[C@H]3O)CC[C@]3(C)C(=CC[C@@H]4[C@@]5(C)C[C@@H](O)[C@H](O)[C@@](C)(CO)[C@@H]5[C@H](O)C[C@]43C)[C@H]12
- UDP-alpha-D-glucose [UDP-α-D-glucose(2−)]: CHEBI:58885; formula C15H22N2O17P2, charge -2; SMILES O=c1ccn([C@@H]2O[C@H](COP(=O)([O-])OP(=O)([O-])O[C@H]3O[C@H](CO)[C@@H](O)[C@H](O)[C@H]3O)[C@@H](O)[C@H]2O)c(=O)[nH]1
- madecassic acid 28-O-[beta-D-glucosyl-(1->6)-beta-D-glucoside] [2α,3β,6β,23α-tetrahydroxyurs-12-en-28-oic acid 28-O-[β-D-glucosyl-(1→6)-β-D-glucoside]]: CHEBI:234054; formula C42H68O16, charge 0; SMILES C[C@H]1[C@H](C)CC[C@]2(C(=O)O[C@@H]3O[C@H](CO[C@@H]4O[C@H](CO)[C@@H](O)[C@H](O)[C@H]4O)[C@@H](O)[C@H](O)[C@H]3O)CC[C@]3(C)C(=CC[C@@H]4[C@@]5(C)C[C@@H](O)[C@H](O)[C@@](C)(CO)[C@@H]5[C@H](O)C[C@]43C)[C@H]12
- UDP [UDP(3−)]: CHEBI:58223; formula C9H11N2O12P2, charge -3; SMILES O=c1ccn([C@@H]2O[C@H](COP(=O)([O-])OP(=O)([O-])[O-])[C@@H](O)[C@H]2O)c(=O)[nH]1
- H(+) [hydron]: CHEBI:15378; formula H, charge 1; SMILES [H+]
Reaction SMILES (left to right): [H][C@]12C/C=C3\[C@@](C)(CC[C@@]4(C(=O)O[C@@H]5O[C@H](CO)[C@@H](O)[C@H](O)[C@H]5O)CC[C@@H](C)[C@H](C)[C@@]34[H])[C@]1(C)C[C@@H](O)[C@]1([H])[C@]2(C)C[C@@H](O)[C@H](O)[C@@]1(C)CO.O=C1C=CN([C@@H]2O[C@H](COP(=O)([O-])OP(=O)([O-])O[C@H]3O[C@H](CO)[C@@H](O)[C@H](O)[C@H]3O)[C@@H](O)[C@H]2O)C(=O)N1>>[H][C@]12C/C=C3\[C@@](C)(CC[C@@]4(C(=O)O[C@@H]5O[C@H](CO[C@@H]6O[C@H](CO)[C@@H](O)[C@H](O)[C@H]6O)[C@@H](O)[C@H](O)[C@H]5O)CC[C@@H](C)[C@H](C)[C@@]34[H])[C@]1(C)C[C@@H](O)[C@]1([H])[C@]2(C)C[C@@H](O)[C@H](O)[C@@]1(C)CO.O=C1C=CN([C@@H]2O[C@H](COP(=O)([O-])OP(=O)([O-])[O-])[C@@H](O)[C@H]2O)C(=O)N1.[H+]
Status: approved, chemically balanced.

Literature: PMID:40215734
